Enzyme: alpha-1,3-mannosyl-glycoprotein 2-beta-N-acetylglucosaminyltransferase
EC 2.4.1.101
Class: Transferases > Glycosyltransferases > Hexosyltransferases
Systematic name: UDP-N-acetyl-alpha-D-glucosamine:alpha-D-mannosyl-(1->3)-beta-D-mannosyl-glycoprotein 2-beta-N-acetyl-D-glucosaminyltransferase (configuration-inverting)
Also called: MGAT1 (gene name); N-acetylglucosaminyltransferase I; N-glycosyl-oligosaccharide-glycoprotein N-acetylglucosaminyltransferase I; uridine diphosphoacetylglucosamine-alpha-1,3-mannosylglycoprotein beta-1,2-N-acetylglucosaminyltransferase; UDP-N-acetylglucosaminyl:alpha-1,3-D-mannoside-beta-1,2-N-acetylglucosaminyltransferase I; UDP-N-acetylglucosaminyl:alpha-3-D-mannoside beta-1,2-N-acetylglucosaminyltransferase I; alpha-1,3-mannosyl-glycoprotein beta-1,2-N-acetylglucosaminyltransferase; GnTI; GlcNAc-T I; UDP-N-acetyl-D-glucosamine:3-(alpha-D-mannosyl)-beta-D-mannosyl-glycoprotein 2-beta-N-acetyl-D-glucosaminyltransferase

## Reaction
UDP-N-acetyl-alpha-D-glucosamine + Man5GlcNAc2-[protein] = UDP + Man5GlcNAc3-[protein]

## Reactions in KEGG
UDP-N-acetyl-D-glucosamine + G00012 <=> UDP + G00013 (R05983)

## Substrates
UDP-N-acetyl-alpha-D-glucosamine; Man5GlcNAc2-[protein]

## Products
UDP; Man5GlcNAc3-[protein]

## Pathways
N-Glycan biosynthesis (map00510)
Various types of N-glycan biosynthesis (map00513)
Metabolic pathways (map01100)

## Comment
The enzyme, found in plants and animals, participates in the processing of N-glycans in the Golgi apparatus. Its action is required before the other N-acetylglucosaminyltransferases involved in the process (GlcNAcT-II through VI) can act. While the natural substrate (produced by EC 3.2.1.113, mannosyl-oligosaccharide 1,2-alpha-mannosidase) is described here, the minimal substrate recognized by the enzyme is alpha-D-Man-(1->3)-beta-D-Man-R.

## Orthologs
alpha-1,3-mannosyl-glycoprotein beta-1,2-N-acetylglucosaminyltransferase (MGAT1, K00726): human MGAT1; Arabidopsis CGL1

## History
EC 2.4.1.101 created 1983, modified 2001 (EC 2.4.1.51 created 1972, part incorporated 1984), modified 2018

## References
Harpaz N and Schachter H. Control of glycoprotein synthesis. Bovine colostrum UDP-N-acetylglucosamine:alpha-D-mannoside beta 2-N-acetylglucosaminyltransferase I. Separation from UDP-N-acetylglucosamine:alpha-D-mannoside beta 2-N-acetylglucosaminyltransferase II, partial purification, and substrate specificity. J Biol Chem 255:4885-93 (1980) PMID:6445358
Mendicino J et al. Isolation and properties of alpha-D-mannose:beta-1,2-N-acetylglucosaminyltransferase from trachea mucosa. Biochemistry 20:967-76 (1981) PMID:6452163
Oppenheimer CL and Hill RL. Purification and characterization of a rabbit liver alpha 1 goes to 3 mannoside beta 1 goes to 2 N-acetylglucosaminyltransferase. J Biol Chem 256:799-804 (1981) PMID:6450208
Oppenheimer CL et al. The nonidentity of porcine N-acetylglucosaminyltransferases I and II. J Biol Chem 256:11477-82 (1981) PMID:6457827
Miyagi T and Tsuiki S. Studies on UDP-N-acetylglucosamine : alpha-mannoside beta-N-acetylglucosaminyltransferase of rat liver and hepatomas. Biochim Biophys Acta 661:148-57 (1981) PMID:6170335
Schachter H et al. Glycosyltransferases involved in elongation of N-glycosidically linked oligosaccharides of the complex or N-acetyllactosamine type. Methods Enzymol 98:98-134 (1983) PMID:6366476
Vella GJ et al. Control of glycoprotein synthesis. IX. A terminal Man alpha l-3Man beta 1- sequence in the substrate is the minimum requirement for UDP-N-acetyl-D-glucosamine: alpha-D-mannoside (GlcNAc to Man alpha 1-3) beta 2-N-acetylglucosaminyltransferase I. Can J Biochem Cell Biol 62:409-17 (1984) PMID:6235906
Unligil UM et al. X-ray crystal structure of rabbit N-acetylglucosaminyltransferase I: catalytic mechanism and a new protein superfamily. EMBO J 19:5269-80 (2000) PMID:11032794
